Organism: Homo sapiens
Assembly: Heterotrimer

Components:
1. GTP (CHEBI:15996)
2. KRAS (GTPase KRas, UniProt P01116), 2 copies
3. SOS1 (Son of sevenless homolog 1, UniProt Q07889), 1 copy

Disease: KRAS mutations are implicated in a number of cancers [MONDO:0004992]: A tumor composed of atypical neoplastic, often pleomorphic cells that invade other tissues. Malignant neoplasms often metastasize to distant anatomic sites and may recur after excision. The most common malignant neoplasms are carcinomas (adenocarcinomas or squamous cell carcinomas), Hodgkin and non-Hodgkin lymphomas, leukemias, melanomas, and sarcomas.
EC: 3.6.5.2
Rhea reactions: RHEA:19669
Evidence: physical interaction evidence used in manual assertion (ECO:0000353); wwpdb:8BE4
References: PMID 39043660, PMID 38188543, PMID 31649840

Complex: GTPase KRAS - Son of sevenless homolog 1 complex
Complex Portal accession: CPX-26660
Also called: KRAS2-SOS1 complex; RASK2-SOS-1 complex

A RAS GTPase complex responsible for intracellular transduction of signals received through cell-surface receptor tyrosine kinases. KRAS and SOS1 allosterically activate each other: binding of inactive KRAS.GDP to SOS1 stimulates SOS1 nucleotide exchange activity which in turn leads to KRAS binding GTP in place of GDP. KRAS accounts for around 85% of RAS-related mutations which lead to several cancers (including pancreatic, colon and small intestine) and rasopathies and of these, the more abundant KRAS-4B isoform (P01116-2) is dominant.

Properties: Controlled by SOS1, KRAS binds GTP via its G-domain allowing for cycling between its inactive physiological GDP-bound state to an active GTP-bound state. Binding to an allosteric RAS-GTP is thought to slow down SOS1 and RAS-GDP associating by at least 10-fold while accelerating nucleotide release by two orders of magnitude, suggesting that conformational changes in the SOS1-RAS-GDP ternary complex, leads to the rotation and opening of the helical hairpin. RAS's allosteric site functions as a positive feedback loop by activating SOS1's catalytic site upon RAS binding.

Gene Ontology: GTPase complex (GO:1905360); Ras protein signal transduction (GO:0007265); GTPase activity (GO:0003924); guanyl-nucleotide exchange factor activity (GO:0005085); regulation of cell population proliferation (GO:0042127)